Reaction: 3,4-dihydroxyphenylacetaldehyde hydro-lyase (adding dopamine)
KEGG reaction R04084

Equation
3,4-Dihydroxyphenylacetaldehyde + Dopamine <=> (S)-Norlaudanosoline + H2O

Compounds
  H2O (C00001, H2O)
  (S)-Norlaudanosoline (C02916, C16H17NO4)
  Dopamine (C03758, C8H11NO2)
  3,4-Dihydroxyphenylacetaldehyde (C04043, C8H8O3)

Substrate-product pairs
  (S)-Norlaudanosoline / Dopamine (RC01071)
  (S)-Norlaudanosoline / 3,4-Dihydroxyphenylacetaldehyde (RC01072)

Pathways
  Isoquinoline alkaloid biosynthesis (map00950)
  Biosynthesis of secondary metabolites (map01110)

Enzymes
  4.2.1.79 2-methylcitrate dehydratase (EC 3.5.99.14)

Orthologs
  (S)-norcoclaurine synthase (NCS, K13382)

Comment
  multi-step reaction
